Depemokimab (USAN)
KEGG drug D12169
Also called: Depemokimab (genetical recombination) (JAN)

## Properties
- Formula: C6474H10108N1734O2025S44
- Exact mass: 145952.8990
- Mol weight: 146042.88
- Type: Peptide Monoclonal antibody
- Sequence: (Heavy chain) QVTLRESGPA LVKPTQTLTL TCTVSGFSLT GSSVHWVRQP PGKGLEWLGV IWASGGTDYN SALMSRLSIS KDTSRNQVVL TMTNMDPVDT ATYYCARDPP SGLLRLDYWG RGTLVTVSSA STKGPSVFPL APSSKSTSGG TAALGCLVKD YFPEPVTVSW NSGALTSGVH TFPAVLQSSG LYSLSSVVTV PSSSLGTQTY ICNVNHKPSN TKVDKRVEPK SCDKTHTCPP CPAPELLGGP SVFLFPPKPK DTLYITREPE VTCVVVDVSH EDPEVKFNWY VDGVEVHNAK TKPREEQYNS TYRVVSVLTV LHQDWLNGKE YKCKVSNKAL PAPIEKTISK AKGQPREPQV YTLPPSREEM TKNQVSLTCL VKGFYPSDIA VEWESNGQPE NNYKTTPPVL DSDGSFFLYS KLTVDKSRWQ QGNVFSCSVM HEALHNHYTQ KSLSLSPGK (Light chain) DIVMTQSPDS LAVSLGERAT INCKSSQSLL NSGNQKNYLA WYQQKPGQPP KLLIYGASTR ESGVPDRFSG SGSGTDFTLT ISSLQAEDVA VYYCQNVHSF PFTFGGGTKL EIKRTVAAPS VFIFPPSDEQ LKSGTASVVC LLNNFYPREA KVQWKVDNAL QSGNSQESVT EQDSKDSTYS LSSTLTLSKA DYEKHKVYAC EVTHQGLSSP VTKSFNRGEC (Disulfide bridge: H22-H95, H146-H202, H222-L220, H228-H'228, H231-H'231, H263-H323, H369-H427, H'22-H'95, H'146-H'202, H'222-L'220, H'263-H'323, H'369-H'427, L23-L94, L140-L200, L'23-L'94, L'140-L'200)

## Efficacy
- Antiasthmatic, Anti-IL-5 antibody

## Targets
- IL5

## Pathways of the targets
- Cytokine-cytokine receptor interaction (hsa04060)
- JAK-STAT signaling pathway (hsa04630)

## Class
- Immunological agent
- DG02019  Interleukin inhibitor

## Classification
- Drug groups > Immunological agent > DG02019  Interleukin inhibitor
- Target-based classification of drugs > Cytokines and receptors > Cytokines > Interleukins > IL5

## Cross-references
- CAS: 2243274-14-6
- PubChem: 497620582
